Data on one enzyme class from the literature (BRENDA) (part 21 of 33)
Reaction: release of an N-terminal dipeptide, Xaa-Yaa-/-Zaa-, from a polypeptide, preferentially when Yaa is Pro, provided Zaa is neither Pro nor hydroxyproline
IC50 (mM) in Homo sapiens: 0.000018 sitagliptin [Gao 2007]
Organism in Homo sapiens: patients with type 2 diabetes [Charbonnel 2006, Herman 2006b]

Enzyme: EC 3.4.14.5: dipeptidyl-peptidase IV.
Names used in Homo sapiens: DP IV [Mrestani-Klaus 2000, Baer 2003, Kuehn-Wache 2003, Lorey 2003, Reinhold 2007, Thielitz 2007, Kuehlmann 2009]; DPP IV [Brandt 2000, Lambeir 2003, Stoeckel-Maschek 2003, Rosenblum 2003, Duffy 2007b, Green 2006b, Vanderheyden 2009, Al-masri 2009, Lawandi 2009]; enzyme belongs to the group of dipeptidylpeptidase-IV activity and/or structure homologues, i.e. DASH [Malik 2003, Busek 2004]; enzyme belongs to the prolyl oligopeptidase POP family [Hiramatsu 2003b]; enzyme belongs to the protease clan SC [Rosenblum 2003]; CD26 (enzyme is identical with adenosine deaminase binding protein, CD26) [Durinx 2000]; the enzyme is not identical with attractin [Durinx 2000]; ADABP [Aertgeerts 2004a, Aertgeerts 2004b]; (GLP1)-degrading enzyme [Thoma 2003]; glucagon-like peptide 1-degrading enzyme [Thoma 2003]; hDPPIV [Hiramatsu 2004, Hiramatsu 2007]; DPP-4 [Campbell 2007a, Ahren 2007a, Liang 2007, Duffy 2007a, Luebbers 2007, Cox 2007, Kowalchick 2007, Wallace 2008, Herman 2007, He 2007b, Pratley 2007, Rosenstock 2007, Thornberry 2007, Vella 2007, Drucker 2007, McKennon 2007, Ristic 2006, Gallwitz 2007a, Gallwitz 2007b, He 2007c, Deacon 2007, Pratley 2006, Barnett 2006, Yates 2007, Eckhardt 2007]; DPP-4 [Eckhardt 2008, Liang 2008, Ammirati 2009, Christopher 2008, Gwaltney 2008, Lee 2008, Ahren 2008a, Serra 2008, Boschmann 2009, Fuchs 2009, Thomas 2008, Ahren 2008b, Nordhoff 2009b, Xu 2010]; dipeptidyl peptidase 4 [Ahren 2007a, Beconi 2007, Deacon 2007, Yates 2007, Jost 2009, Fuchs 2009, Thomas 2008]; h-DPPIV [Kurukulasuriya 2006]; DPP4 [Tran 2007, Backes 2007, Kang 2007, Pei 2007, Jost 2009, Garcia-Soria 2008, Li 2014]; dipeptidylpeptidase-IV [He 2007a]; dipeptidyl peptidase-4 [Herman 2007, Rosenstock 2007, Vella 2007, Aschner 2006, Charbonnel 2006, Brazg 2007, Nauck 2007, Pratley 2006, Herman 2006b, Mistry 2007, Krishna 2007, Chu 2007, Christopher 2008, Garcia-Soria 2008, Lee 2008, Ahren 2008a, Ahren 2008b]; dipeptidyl peptidase-IV [He 2007b, Mest 2006, Idris 2007, Yasuda 2006, Madar 2006, Moore 2008, Matsuyama-Yokono 2008, Pei 2008, Deacon 2008b, Dai 2008, Gallwitz 2008, Boschmann 2009, Kuehlmann 2009, Someya 2008]; dipeptidyl-peptidase 4 [McKennon 2007]; dipeptidylpeptidase IV [Green 2006b]; dipeptidylpeptidase IV/CD26 [Campbell 2008]; CD26 peptidase [Davoodi 2007]; dipeptidyl peptidase 8 [Tang 2009]; dipeptidyl peptidase 9 [Tang 2009]; DPP8 (DPP8 is a prolyl dipeptidases, cleaving the peptide bond after the penultimate proline residue) [Tang 2009]
Names used in Homo sapiens: DPP9 (DPP9 is a prolyl dipeptidases, cleaving the peptide bond after the penultimate proline residue) [Tang 2009]; DPP IV (DPP IV has the preference for X-Pro over X-Ala, where X is any amino acid other than L-proline) [Gupta 2009a]; ADA-binding protein [Pei 2008]; adenosine deaminase-binding protein [Pei 2008, Vanderheyden 2009]; dipeptidyl aminopeptidase IV [Pentzien 2008]; DPP [Kuepeli 2009]; DPIV [Yu 2010]; prolyl-dipeptidyl-aminopeptidase [Lawandi 2009]

References:
[Mrestani-Klaus 2000] Mrestani-Klaus, C.; Fengler, A.; Faust, J.; Brandt, W.; Wrenger, S.; Reinhold, D.; Ansorge, S.; Neubert, K. N-terminal HIV-1 Tat nonapeptides as inhibitors of dipeptidyl peptidase IV. Conformational characterization (2000), Adv. Exp. Med. Biol., 477, 125-129.
[Brandt 2000] Brandt, W. Development of a tertiary-structure model of the C-terminal domain of DPP IV (2000), Adv. Exp. Med. Biol., 477, 97-101.
[Baer 2003] Baer, J.W.; Gerhartz, B.; Hoffmann, T.; Rosche, F.; Demuth, H.U. Characterisation of human DP IV produced by a Pichia pastoris expression system (2003), Adv. Exp. Med. Biol., 524, 103-108.
[Lambeir 2003] Lambeir, A.M.; Rea, D.; Fulop, V.; Kumagai, Y.; Augustyns, K.; De Meester, I.; Haemers, A.; Scharpe, S. Exploration of the active site of dipeptidyl peptidase IV from Porphyromonas gingivalis: comparison with the human enzyme (2003), Adv. Exp. Med. Biol., 524, 29-35.
[Kuehn-Wache 2003] Kuehn-Wache, K.; Hoffmann, T.; Manhart, S.; Brandt, W.; Demuth, H.U. The specificity of DP IV for natural substrates is peptide structure determined (2003), Adv. Exp. Med. Biol., 524, 57-63.
[Stoeckel-Maschek 2003] Stoeckel-Maschek, A.; Stiebitz, B.; Faust, J.; Born, I.; Kaehne, T.; Gorrell, M.D.; Neubert, K. Different inhibition mechanisms of dipeptidyl peptidase IV by tryptophan containing peptides and amides (2003), Adv. Exp. Med. Biol., 524, 69-72.
[Malik 2003] Malik, R.; Busek, P.; Mares, V.; Sevcik, J.; Kleibl, Z.; Sedo, A. Dipeptidyl peptidase-IV activity and/or structure homologues (DASH) in transformed neuroectodermal cells (2003), Adv. Exp. Med. Biol., 524, 95-102.
[Hiramatsu 2003b] Hiramatsu, H.; Kyono, K.; Higashiyama, Y.; Fukushima, C.; Shima, H.; Sugiyama, S.; Inaka, K.; Yamamoto, A.; Shimizu, R. The structure and function of human dipeptidyl peptidase IV, possessing a unique eight-bladed beta-propeller fold (2003), Biochem. Biophys. Res. Commun., 302, 849-854.
[Rosenblum 2003] Rosenblum, J.S.; Kozarich, J.W. Prolyl peptidases: a serine protease subfamily with high potential for drug discovery (2003), Curr. Opin. Chem. Biol., 7, 496-504.
[Durinx 2000] Durinx, C.; Lambeir, A.M.; Bosmans, E.; Falmagne, J.B.; Berghmans, R.; Haemers, A.; Scharpe, S.; De Meester, I. Molecular characterization of dipeptidyl peptidase activity in serum. Soluble CD26/dipeptidyl peptidase IV is responsible for the release of X-Pro dipeptides (2000), Eur. J. Biochem., 267, 5608-5613.
[Lorey 2003] Lorey, S.; Stockel-Maschek, A.; Faust, J.; Brandt, W.; Stiebitz, B.; Gorrell, M.D.; Kahne, T.; Mrestani-Klaus, C.; Wrenger, S.; Reinhold, D.; Ansorge, S.; Neubert, K. Different modes of dipeptidyl peptidase IV (CD26) inhibition by oligopeptides derived from the N-terminus of HIV-1 Tat indicate at least two inhibitor binding sites (2003), Eur. J. Biochem., 270, 2147-2156.
[Busek 2004] Busek, P.; Malik, R.; Sedo, A. Dipeptidyl peptidase IV activity and/or structure homologues (DASH) and their substrates in cancer (2004), Int. J. Biochem. Cell Biol., 36, 408-421.
[Aertgeerts 2004a] Aertgeerts, K.; Ye, S.; Shi, L.; Prasad, S.G.; Witmer, D.; Chi, E.; Sang, B.C.; Wijnands, R.A.; Webb, D.R.; Swanson, R.V. N-linked glycosylation of dipeptidyl peptidase IV (CD26): effects on enzyme activity, homodimer formation, and adenosine deaminase binding (2004), Protein Sci., 13, 145-154.
[Aertgeerts 2004b] Aertgeerts, K.; Ye, S.; Tennant, M.G.; Kraus, M.L.; Rogers, J.; Sang, B.C.; Skene, R.J.; Webb, D.R.; Prasad, G.S. Crystal structure of human dipeptidyl peptidase IV in complex with a decapeptide reveals details on substrate specificity and tetrahedral intermediate formation (2004), Protein Sci., 13, 412-421.
[Thoma 2003] Thoma, R.; Loffler, B.; Stihle, M.; Huber, W.; Ruf, A.; Hennig, M. Structural basis of proline-specific exopeptidase activity as observed in human dipeptidyl peptidase-IV (2003), Structure, 11, 947-959.
[Hiramatsu 2004] Hiramatsu, H.; Yamamoto, A.; Kyono, K.; Higashiyama, Y.; Fukushima, C.; Shima, H.; Sugiyama, S.; Inaka, K.; Shimizu, R. The crystal structure of human dipeptidyl peptidase IV (DPPIV) complex with diprotin A (2004), Biol. Chem., 385, 561-564.
[Hiramatsu 2007] Hiramatsu, H.; Kyono, K.; Yamamoto, A.; Saeki, K.; Shima, H.; Sugiyama, S.; Inaka, K.; Shimizu, R. Crystal structures of human dipeptidyl peptidase IV in its apo and diprotin B-complexed forms (2007), Acta Biochim. Biophys. Sin., 39, 335-343.
[Reinhold 2007] Reinhold, D.; Biton, A.; Goihl, A.; Pieper, S.; Lendeckel, U.; Faust, J.; Neubert, K.; Bank, U.; Taeger, M.; Ansorge, S.; Brocke, S. Dual inhibition of dipeptidyl peptidase IV and aminopeptidase N suppresses inflammatory immune responses (2007), Ann. N. Y. Acad. Sci., 1110, 402-409.
[Campbell 2007a] Campbell, R.K. Rationale for dipeptidyl peptidase 4 inhibitors: a new class of oral agents for the treatment of type 2 diabetes mellitus (2007), Ann. Pharmacother., 41, 51-60.
[Ahren 2007a] Ahren, B. DPP-4 inhibitors (2007), Best Pract. Res. Clin. Endocrinol. Metab., 21, 517-533.
[Kurukulasuriya 2006] Kurukulasuriya, R.; Rohde, J.J.; Szczepankiewicz, B.G.; Basha, F.; Lai, C.; Jae, H.S.; Winn, M.; Stewart, K.D.; Longenecker, K.L.; Lubben, T.W.; Ballaron, S.J.; Sham, H.L.; von Geldern, T.W. Xanthine mimetics as potent dipeptidyl peptidase IV inhibitors (2006), Bioorg. Med. Chem. Lett., 16, 6226-6230.
[Tran 2007] Tran, T.; Quan, C.; Edosada, C.Y.; Mayeda, M.; Wiesmann, C.; Sutherlin, D.; Wolf, B.B. Synthesis and structure-activity relationship of N-acyl-Gly-, N-acyl-Sar- and N-blocked-boroPro inhibitors of FAP, DPP4, and POP (2007), Bioorg. Med. Chem. Lett., 17, 1438-1442.
[Liang 2007] Liang, G.B.; Qian, X.; Feng, D.; Biftu, T.; Eiermann, G.; He, H.; Leiting, B.; Lyons, K.; Petrov, A.; Sinha-Roy, R.; Zhang, B.; Wu, J.; Zhang, X.; Thornberry, N.A.; Weber, A.E. Optimization of 1,4-diazepan-2-one containing dipeptidyl peptidase IV inhibitors for the treatment of type 2 diabetes (2007), Bioorg. Med. Chem. Lett., 17, 1903-1907.
[Backes 2007] Backes, B.J.; Longenecker, K.; Hamilton, G.L.; Stewart, K.; Lai, C.; Kopecka, H.; von Geldern, T.W.; Madar, D.J.; Pei, Z.; Lubben, T.H.; Zinker, B.A.; Tian, Z.; Ballaron, S.J.; Stashko, M.A.; Mika, A.K.; Beno, D.W.; Kempf-Grote, A.J.; Black-Schaefer, C.; Sham, H.L.; Trevillyan, J.M. Pyrrolidine-constrained phenethylamines: The design of potent, selective, and pharmacologically efficacious dipeptidyl peptidase IV (DPP4) inhibitors from a lead-like screening hit (2007), Bioorg. Med. Chem. Lett., 17, 2005-2012.
[Duffy 2007a] Duffy, J.L.; Kirk, B.A.; Wang, L.; Eiermann, G.J.; He, H.; Leiting, B.; Lyons, K.A.; Patel, R.A.; Patel, S.B.; Petrov, A.; Scapin, G.; Wu, J.K.; Thornberry, N.A.; Weber, A.E. 4-Aminophenylalanine and 4-aminocyclohexylalanine derivatives as potent, selective, and orally bioavailable inhibitors of dipeptidyl peptidase IV (2007), Bioorg. Med. Chem. Lett., 17, 2879-2885.
[Luebbers 2007] Luebbers, T.; Boehringer, M.; Gobbi, L.; Hennig, M.; Hunziker, D.; Kuhn, B.; Loeffler, B.; Mattei, P.; Narquizian, R.; Peters, J.U.; Ruff, Y.; Wessel, H.P.; Wyss, P. 1,3-disubstituted 4-aminopiperidines as useful tools in the optimization of the 2-aminobenzo[a]quinolizine dipeptidyl peptidase IV inhibitors (2007), Bioorg. Med. Chem. Lett., 17, 2966-2970.
[Kang 2007] Kang, N.S.; Ahn, J.H.; Kim, S.S.; Chae, C.H.; Yoo, S.E. Docking-based 3D-QSAR study for selectivity of DPP4, DPP8, and DPP9 inhibitors (2007), Bioorg. Med. Chem. Lett., 17, 3716-3721.
[Gao 2007] Gao, Y.D.; Feng, D.; Sheridan, R.P.; Scapin, G.; Patel, S.B.; Wu, J.K.; Zhang, X.; Sinha-Roy, R.; Thornberry, N.A.; Weber, A.E.; Biftu, T. Modeling assisted rational design of novel, potent, and selective pyrrolopyrimidine DPP-4 inhibitors (2007), Bioorg. Med. Chem. Lett., 17, 3877-3879.
[Cox 2007] Cox, J.M.; Harper, B.; Mastracchio, A.; Leiting, B.; Sinha Roy, R.; Patel, R.A.; Wu, J.K.; Lyons, K.A.; He, H.; Xu, S.; Zhu, B.; Thornberry, N.A.; Weber, A.E.; Edmondson, S.D. Discovery of 3-aminopiperidines as potent, selective, and orally bioavailable dipeptidyl peptidase IV inhibitors (2007), Bioorg. Med. Chem. Lett., 17, 4579-4583.
[Kowalchick 2007] Kowalchick, J.E.; Leiting, B.; Pryor, K.D.; Marsilio, F.; Wu, J.K.; He, H.; Lyons, K.A.; Eiermann, G.J.; Petrov, A.; Scapin, G.; Patel, R.A.; Thornberry, N.A.; Weber, A.E.; Kim, D. Design, synthesis, and biological evaluation of triazolopiperazine-based beta-amino amides as potent, orally active dipeptidyl peptidase IV (DPP-4) inhibitors (2007), Bioorg. Med. Chem. Lett., 17, 5934-5939.
[Wallace 2008] Wallace, M.B.; Feng, J.; Zhang, Z.; Skene, R.J.; Shi, L.; Caster, C.L.; Kassel, D.B.; Xu, R.; Gwaltney, S.L. Structure-based design and synthesis of benzimidazole derivatives as dipeptidyl peptidase IV inhibitors (2008), Bioorg. Med. Chem. Lett., 18, 2362-2367.
[He 2007a] He, Y.L.; Sadler, B.M.; Sabo, R.; Balez, S.; Wang, Y.; Campestrini, J.; Laurent, A.; Ligueros-Saylan, M.; Howard, D. The absolute oral bioavailability and population-based pharmacokinetic modelling of a novel dipeptidylpeptidase-IV inhibitor, vildagliptin, in healthy volunteers (2007), Clin. Pharmacokinet., 46, 787-802.
[Herman 2007] Herman, G.A.; Stein, P.P.; Thornberry, N.A.; Wagner, J.A. Dipeptidyl peptidase-4 inhibitors for the treatment of type 2 diabetes: focus on sitagliptin (2007), Clin. Pharmacol. Ther., 81, 761-767.
[He 2007b] He, Y.L.; Sabo, R.; Riviere, G.J.; Sunkara, G.; Leon, S.; Ligueros-Saylan, M.; Rosenberg, M.; Dole, W.P.; Howard, D. Effect of the novel oral dipeptidyl peptidase IV inhibitor vildagliptin on the pharmacokinetics and pharmacodynamics of warfarin in healthy subjects (2007), Curr. Med. Res. Opin., 23, 1131-1138.
[Pratley 2007] Pratley, R.E.; Salsali, A. Inhibition of DPP-4: a new therapeutic approach for the treatment of type 2 diabetes (2007), Curr. Med. Res. Opin., 23, 919-931.
[Rosenstock 2007] Rosenstock, J.; Zinman, B. Dipeptidyl peptidase-4 inhibitors and the management of type 2 diabetes mellitus (2007), Curr. Opin. Endocrinol. Diabetes Obes., 14, 98-107.
[Mest 2006] Mest, H.J. Dipeptidyl peptidase-IV inhibitors can restore glucose homeostasis in type 2 diabetics via incretin enhancement (2006), Curr. Opin. Investig. Drugs, 7, 338-343.
[Thornberry 2007] Thornberry, N.A.; Weber, A.E. Discovery of JANUVIATM (Sitagliptin), a selective dipeptidyl peptidase IV inhibitor for the treatment of type 2 diabetes (2007), Curr. Top. Med. Chem., 7, 557-568.
[Vella 2007] Vella, A.; Bock, G.; Giesler, P.D.; Burton, D.B.; Serra, D.B.; Saylan, M.L.; Dunning, B.E.; Foley, J.E.; Rizza, R.A.; Camilleri, M. Effects of dipeptidyl peptidase-4 inhibition on gastrointestinal function, meal appearance, and glucose metabolism in type 2 diabetes (2007), Diabetes, 56, 1475-1480.
[Aschner 2006] Aschner, P.; Kipnes, M.S.; Lunceford, J.K.; Sanchez, M.; Mickel, C.; Williams-Herman, D.E.; Williams-Herman, D.E. Effect of the dipeptidyl peptidase-4 inhibitor sitagliptin as monotherapy on glycemic control in patients with type 2 diabetes (2006), Diabetes Care, 29, 2632-2637.
[Charbonnel 2006] Charbonnel, B.; Karasik, A.; Liu, J.; Wu, M.; Meininger, G.; Meininger, G. Efficacy and safety of the dipeptidyl peptidase-4 inhibitor sitagliptin added to ongoing metformin therapy in patients with type 2 diabetes inadequately controlled with metformin alone (2006), Diabetes Care, 29, 2638-2643.
[Drucker 2007] Drucker, D.J. Dipeptidyl peptidase-4 inhibition and the treatment of type 2 diabetes: preclinical biology and mechanisms of action (2007), Diabetes Care, 30, 1335-1343.
[McKennon 2007] McKennon, S.A.; Campbell, R.K. The physiology of incretin hormones and the basis for DPP-4 inhibitors (2007), Diabetes Educ., 33, 55-66.
[Idris 2007] Idris, I.; Donnelly, R. Dipeptidyl peptidase-IV inhibitors: a major new class of oral antidiabetic drug (2007), Diabetes Obes. Metab., 9, 153-165.
[Brazg 2007] Brazg, R.; Xu, L.; Dalla Man, C.; Cobelli, C.; Thomas, K.; Stein, P.P. Effect of adding sitagliptin, a dipeptidyl peptidase-4 inhibitor, to metformin on 24-h glycaemic control and beta-cell function in patients with type 2 diabetes (2007), Diabetes Obes. Metab., 9, 186-193.
[Nauck 2007] Nauck, M.A.; Meininger, G.; Sheng, D.; Terranella, L.; Stein, P.P.; Stein, P.P. Efficacy and safety of the dipeptidyl peptidase-4 inhibitor, sitagliptin, compared with the sulfonylurea, glipizide, in patients with type 2 diabetes inadequately controlled on metformin alone: a randomized, double-blind, non-inferiority trial (2007), Diabetes Obes. Metab., 9, 194-205.
[Beconi 2007] Beconi, M.G.; Reed, J.R.; Teffera, Y.; Xia, Y.Q.; Kochansky, C.J.; Liu, D.Q.; Xu, S.; Elmore, C.S.; Ciccotto, S.; Hora, D.F.; Stearns, R.A.; Vincent, S.H. Disposition of the dipeptidyl peptidase 4 inhibitor sitagliptin in rats and dogs (2007), Drug Metab. Dispos., 35, 525-532.
[Ristic 2006] Ristic, S.; Bates, P.C. Vildagliptin: a novel DPP-4 inhibitor with pancreatic islet enhancement activity for treatment of patients with type 2 diabetes (2006), Drugs Today, 42, 519-531.
[Gallwitz 2007a] Gallwitz, B. Sitagliptin: Profile of a novel DPP-4 inhibitor for the treatment of type 2 diabetes (2007), Drugs Today, 43, 13-25.
[Gallwitz 2007b] Gallwitz, B. Sitagliptin: profile of a novel DPP-4 inhibitor for the treatment of type 2 diabetes (update) (2007), Drugs Today, 43, 801-814.
[He 2007c] He, Y.L.; Sabo, R.; Campestrini, J.; Wang, Y.; Ligueros-Saylan, M.; Lasseter, K.C.; Dilzer, S.C.; Howard, D.; Dole, W.P. The influence of hepatic impairment on the pharmacokinetics of the dipeptidyl peptidase IV (DPP-4) inhibitor vildagliptin (2007), Eur. J. Clin. Pharmacol., 63, 677-686.
[Yasuda 2006] Yasuda, N.; Nagakura, T.; Inoue, T.; Yamazaki, K.; Katsutani, N.; Takenaka, O.; Clark, R.; Matsuura, F.; Emori, E.; Yoshikawa, S.; Kira, K.; Ikuta, H.; Okada, T.; Saeki, T.; Asano, O.; Tanaka, I. E3024, 3-but-2-ynyl-5-methyl-2-piperazin-1-yl-3,5-dihydro-4H-imidazo[4,5-d]pyridazin-4-one tosylate, is a novel, selective and competitive dipeptidyl peptidase-IV inhibitor (2006), Eur. J. Pharmacol., 548, 181-187.
[Duffy 2007b] Duffy, N.A.; Green, B.D.; Irwin, N.; Gault, V.A.; McKillop, A.M.; OHarte, F.P.; Flatt, P.R. Effects of antidiabetic drugs on dipeptidyl peptidase IV activity: nateglinide is an inhibitor of DPP IV and augments the antidiabetic activity of glucagon-like peptide-1 (2007), Eur. J. Pharmacol., 568, 278-286.
[Deacon 2007] Deacon, C.F. Dipeptidyl peptidase 4 inhibition with sitagliptin: a new therapy for type 2 diabetes (2007), Expert Opin. Investig. Drugs, 16, 533-545.
[Green 2006b] Green, B.D.; Flatt, P.R.; Bailey, C.J. Inhibition of dipeptidylpeptidase IV activity as a therapy of type 2 diabetes (2006), Expert. Opin. Emerg. Drugs, 11, 525-539.
[Campbell 2008] Campbell, T.B.; Broxmeyer, H.E. CD26 inhibition and hematopoiesis: a novel approach to enhance transplantation (2008), Front. Biosci., 13, 1795-1805.
[Pratley 2006] Pratley, R.E.; Jauffret-Kamel, S.; Galbreath, E.; Holmes, D. Twelve-week monotherapy with the DPP-4 inhibitor vildagliptin improves glycemic control in subjects with type 2 diabetes (2006), Horm. Metab. Res., 38, 423-428.
[Barnett 2006] Barnett, A. DPP-4 inhibitors and their potential role in the management of type 2 diabetes (2006), Int. J. Clin. Pract., 60, 1454-1470.
[Yates 2007] Yates, N.A.; Deyanova, E.G.; Geissler, W.; Wiener, M.C.; Sachs, J.R.; Wong, K.K.; Thornberry, N.A.; Sinha Roy, R.; Settlage, R.E.; Hendrickson, R.C. Identification of peptidase substrates in human plasma by FTMS based differential mass spectrometry (2007), Int. J. Mass Spectrom., 259, 174-183.
[Herman 2006b] Herman, G.A.; Bergman, A.; Stevens, C.; Kotey, P.; Yi, B.; Zhao, P.; Dietrich, B.; Golor, G.; Schrodter, A.; Keymeulen, B.; Lasseter, K.C.; Kipnes, M.S.; Snyder, K.; Hilliard, D.; Tanen, M.; Cilissen, C.; De Smet, M.; de Lepeleire, I.; Van Dyck, K.; Wang, A.Q.; Zeng, W.; Davies, M.J.; Tanaka, W.; Holst, J.J. Effect of single oral doses of sitagliptin, a dipeptidyl peptidase-4 inhibitor, on incretin and plasma glucose levels after an oral glucose tolerance test in patients with type 2 diabetes (2006), J. Clin. Endocrinol. Metab., 91, 4612-4619.
[Mistry 2007] Mistry, G.C.; Bergman, A.J.; Luo, W.L.; Cilissen, C.; Haazen, W.; Davies, M.J.; Gottesdiener, K.M.; Wagner, J.A.; Herman, G.A. Multiple-dose administration of sitagliptin, a dipeptidyl peptidase-4 inhibitor, does not alter the single-dose pharmacokinetics of rosiglitazone in healthy subjects (2007), J. Clin. Pharmacol., 47, 159-164.
[Krishna 2007] Krishna, R.; Bergman, A.; Larson, P.; Cote, J.; Lasseter, K.; Dilzer, S.; Wang, A.; Zeng, W.; Chen, L.; Wagner, J.; Herman, G. Effect of a single cyclosporine dose on the single-dose pharmacokinetics of sitagliptin (MK-0431), a dipeptidyl peptidase-4 inhibitor, in healthy male subjects (2007), J. Clin. Pharmacol., 47, 165-174.
[Thielitz 2007] Thielitz, A.; Reinhold, D.; Vetter, R.; Bank, U.; Helmuth, M.; Hartig, R.; Wrenger, S.; Wiswedel, I.; Lendeckel, U.; Kaehne, T.; Neubert, K.; Faust, J.; Zouboulis, C.C.; Ansorge, S.; Gollnick, H. Inhibitors of dipeptidyl peptidase IV and aminopeptidase N target major pathogenetic steps in acne initiation (2007), J. Invest. Dermatol., 127, 1042-1051.
[Madar 2006] Madar, D.J.; Kopecka, H.; Pireh, D.; Yong, H.; Pei, Z.; Li, X.; Wiedeman, P.E.; Djuric, S.W.; Von Geldern, T.W.; Fickes, M.G.; Bhagavatula, L.; McDermott, T.; Wittenberger, S.; Richards, S.J.; Longenecker, K.L.; Stewart, K.D.; Lubben, T.H.; Ballaron, S.J.; Stashko, M.A.; Long, M.A.; Wells, H.; Zinker, B.A. Discovery of (2-(4-((2-(2S,5R)-2-cyano-5-ethynyl-1-pyrrolidinyl)-2-oxoethyl)amino)-4-methyl-1-piperidinyl)-4-pyridinecarboxylic acid (ABT-279): a very potent, selective, effective, and well-tolerated inhibitor of dipeptidyl peptidase-IV, useful for the treatment of diabetes (2006), J. Med. Chem., 49, 6416-6420.
[Pei 2007] Pei, Z.; Li, X.; von Geldern, T.W.; Longenecker, K.; Pireh, D.; Stewart, K.D.; Backes, B.J.; Lai, C.; Lubben, T.H.; Ballaron, S.J.; Beno, D.W.; Kempf-Grote, A.J.; Sham, H.L.; Trevillyan, J.M. Discovery and structure-activity relationships of piperidinone- and piperidine-constrained phenethylamines as novel, potent, and selective dipeptidyl peptidase IV inhibitors (2007), J. Med. Chem., 50, 1983-1987.
[Eckhardt 2007] Eckhardt, M.; Langkopf, E.; Mark, M.; Tadayyon, M.; Thomas, L.; Nar, H.; Pfrengle, W.; Guth, B.; Lotz, R.; Sieger, P.; Fuchs, H.; Himmelsbach, F. 8-(3-(R)-aminopiperidin-1-yl)-7-but-2-ynyl-3-methyl-1-(4-methyl-quinazolin-2-ylmethyl)-3,7-dihydropurine-2,6-dione (BI 1356), a highly potent, selective, long-acting, and orally bioavailable DPP-4 inhibitor for the treatment of type 2 diabetes (2007), J. Med. Chem., 50, 6450-6453.
[Chu 2007] Chu, X.Y.; Bleasby, K.; Yabut, J.; Cai, X.; Chan, G.H.; Hafey, M.J.; Xu, S.; Bergman, A.J.; Braun, M.P.; Dean, D.C.; Evers, R. Transport of the dipeptidyl peptidase-4 inhibitor sitagliptin by human organic anion transporter 3, organic anion transporting polypeptide 4C1, and multidrug resistance P-glycoprotein (2007), J. Pharmacol. Exp. Ther., 321, 673-683.
[Davoodi 2007] Davoodi, J.; Kelly, J.; Gendron, N.H.; MacKenzie, A.E. The Simpson-Golabi-Behmel syndrome causative glypican-3, binds to and inhibits the dipeptidyl peptidase activity of CD26 (2007), Proteomics, 7, 2300-2310.
[Moore 2008] Moore, K.B.; Saudek, C.D. Therapeutic potential of dipeptidyl peptidase-IV inhibitors in patients with diabetes mellitus (2008), Am. J. Ther., 15, 484-491.
[Tang 2009] Tang, H.K.; Tang, H.Y.; Hsu, S.C.; Chu, Y.R.; Chien, C.H.; Shu, C.H.; Chen, X. Biochemical properties and expression profile of human prolyl dipeptidase DPP9 (2009), Arch. Biochem. Biophys., 485, 120-127.
[Matsuyama-Yokono 2008] Matsuyama-Yokono, A.; Tahara, A.; Nakano, R.; Someya, Y.; Nagase, I.; Hayakawa, M.; Shibasaki, M. ASP8497 is a novel selective and competitive dipeptidyl peptidase-IV inhibitor with antihyperglycemic activity (2008), Biochem. Pharmacol., 76, 98-107.
[Jost 2009] Jost, M.M.; Lamerz, J.; Tammen, H.; Menzel, C.; De Meester, I.; Lambeir, A.M.; Augustyns, K.; Scharpe, S.; Zucht, H.D.; Rose, H.; Juergens, M.; Schulz-Knappe, P.; Budde, P. In vivo profiling of DPP4 inhibitors reveals alterations in collagen metabolism and accumulation of an amyloid peptide in rat plasma (2009), Biochem. Pharmacol., 77, 228-237.
[Eckhardt 2008] Eckhardt, M.; Hauel, N.; Himmelsbach, F.; Langkopf, E.; Nar, H.; Mark, M.; Tadayyon, M.; Thomas, L.; Guth, B.; Lotz, R. 3,5-Dihydro-imidazo[4,5-d]pyridazin-4-ones: a class of potent DPP-4 inhibitors (2008), Bioorg. Med. Chem. Lett., 18, 3158-3162.
[Liang 2008] Liang, G.B.; Qian, X.; Biftu, T.; Singh, S.; Gao, Y.D.; Scapin, G.; Patel, S.; Leiting, B.; Patel, R.; Wu, J.; Zhang, X.; Thornberry, N.A.; Weber, A.E. Discovery of new binding elements in DPP-4 inhibition and their applications in novel DPP-4 inhibitor design (2008), Bioorg. Med. Chem. Lett., 18, 3706-3710.
[Ammirati 2009] Ammirati, M.J.; Andrews, K.M.; Boyer, D.D.; Brodeur, A.M.; Danley, D.E.; Doran, S.D.; Hulin, B.; Liu, S.; McPherson, R.K.; Orena, S.J.; Parker, J.C.; Polivkova, J.; Qiu, X.; Soglia, C.B.; Treadway, J.L.; VanVolkenburg, M.A.; Wilder, D.C.; Piotrowski, D.W. (3,3-Difluoro-pyrrolidin-1-yl)-[(2S,4S)-(4-(4-pyrimidin-2-yl)-piperazin-1-yl)-pyrrolidin-2-yl]-methanone: a potent, selective, orally active dipeptidyl peptidase IV inhibitor (2009), Bioorg. Med. Chem. Lett., 19, 1991-1995.
[Christopher 2008] Christopher, R.; Covington, P.; Davenport, M.; Fleck, P.; Mekki, Q.A.; Wann, E.R.; Karim, A. Pharmacokinetics, pharmacodynamics, and tolerability of single increasing doses of the dipeptidyl peptidase-4 inhibitor alogliptin in healthy male subjects (2008), Clin. Ther., 30, 513-527.
[Gupta 2009a] Gupta, R.; Walunj, S.S.; Tokala, R.K.; Parsa, K.V.; Singh, S.K.; Pal, M. Emerging drug candidates of dipeptidyl peptidase IV (DPP IV) inhibitor class for the treatment of type 2 diabetes (2009), Curr. Drug Targets, 10, 71-87.
[Pei 2008] Pei, Z. From the bench to the bedside: dipeptidyl peptidase IV inhibitors, a new class of oral antihyperglycemic agents (2008), Curr. Opin. Drug Discov. Devel., 11, 512-532.
[Deacon 2008b] Deacon, C.F. Alogliptin, a potent and selective dipeptidyl peptidase-IV inhibitor for the treatment of type 2 diabetes (2008), Curr. Opin. Investig. Drugs, 9, 402-413.
[Gwaltney 2008] Gwaltney, S.L. Medicinal chemistry approaches to the inhibition of dipeptidyl peptidase IV (2008), Curr. Top. Med. Chem., 8, 1545-1552.
[Garcia-Soria 2008] Garcia-Soria, G.; Gonzalez-Galvez, G.; Argoud, G.M.; Gerstman, M.; Littlejohn, T.W.; Schwartz, S.L.; OFarrell, A.M.; Li, X.; Cherrington, J.M.; Bennett, C.; Guler, H.P. The dipeptidyl peptidase-4 inhibitor PHX1149 improves blood glucose control in patients with type 2 diabetes mellitus (2008), Diabetes Obes. Metab., 10, 293-300.
[Dai 2008] Dai, H.; Gustavson, S.M.; Preston, G.M.; Eskra, J.D.; Calle, R.; Hirshberg, B. Non-linear increase in GLP-1 levels in response to DPP-IV inhibition in healthy adult subjects (2008), Diabetes Obes. Metab., 10, 506-513.
[Lee 2008] Lee, B.; Shi, L.; Kassel, D.B.; Asakawa, T.; Takeuchi, K.; Christopher, R.J. Pharmacokinetic, pharmacodynamic, and efficacy profiles of alogliptin, a novel inhibitor of dipeptidyl peptidase-4, in rats, dogs, and monkeys (2008), Eur. J. Pharmacol., 589, 306-314.
[Ahren 2008a] Ahren, B. Emerging dipeptidyl peptidase-4 inhibitors for the treatment of diabetes (2008), Expert. Opin. Emerg. Drugs, 13, 593-607.
[Gallwitz 2008] Gallwitz, B. Saxagliptin, a dipeptidyl peptidase IV inhibitor for the treatment of type 2 diabetes (2008), IDrugs, 11, 906-917.
[Serra 2008] Serra, D.; He, Y.L.; Bullock, J.; Riviere, G.J.; Balez, S.; Schwartz, S.; Wang, Y.; Ligueros-Saylan, M.; Jarugula, V.; Dole, W.P. Evaluation of pharmacokinetic and pharmacodynamic interaction between the dipeptidyl peptidase IV inhibitor vildagliptin, glyburide and pioglitazone in patients with Type 2 diabetes (2008), Int. J. Clin. Pharmacol. Ther., 46, 349-364.
[Boschmann 2009] Boschmann, M.; Engeli, S.; Dobberstein, K.; Budziarek, P.; Strauss, A.; Boehnke, J.; Sweep, F.C.; Luft, F.C.; He, Y.; Foley, J.E.; Jordan, J. Dipeptidyl-peptidase-IV inhibition augments postprandial lipid mobilization and oxidation in type 2 diabetic patients (2009), J. Clin. Endocrinol. Metab., 94, 846-852.
[Fuchs 2009] Fuchs, H.; Tillement, J.P.; Urien, S.; Greischel, A.; Roth, W. Concentration-dependent plasma protein binding of the novel dipeptidyl peptidase 4 inhibitor BI 1356 due to saturable binding to its target in plasma of mice, rats and humans (2009), J. Pharm. Pharmacol., 61, 55-62.
[Thomas 2008] Thomas, L.; Eckhardt, M.; Langkopf, E.; Tadayyon, M.; Himmelsbach, F.; Mark, M. (R)-8-(3-amino-piperidin-1-yl)-7-but-2-ynyl-3-methyl-1-(4-methyl-quinazolin-2-ylmethyl)-3,7-dihydro-purine-2,6-dione (BI 1356), a novel xanthine-based dipeptidyl peptidase 4 inhibitor, has a superior potency and longer duration of action compared with oth (2008), J. Pharmacol. Exp. Ther., 325, 175-182.
[Kuehlmann 2009] Kuehlmann, U.C.; Chwieralski, C.E.; van den Brule, S.; Roecken, C.; Reinhold, D.; Welte, T.; Buehling, F. Modulation of cytokine production and silica-induced lung fibrosis by inhibitors of aminopeptidase N and of dipeptidyl peptidase-IV-related proteases (2009), Life Sci., 84, 1-11.
[Someya 2008] Someya, Y.; Tahara, A.; Nakano, R.; Matsuyama-Yokono, A.; Nagase, I.; Fukunaga, Y.; Takasu, T.; Hayakawa, M.; Shibasaki, M. Pharmacological profile of ASP8497, a novel, selective, and competitive dipeptidyl peptidase-IV inhibitor, in vitro and in vivo (2008), Naunyn Schmiedebergs Arch. Pharmacol., 377, 209-217.
[Ahren 2008b] Ahren, B. Novel combination treatment of type 2 diabetes DPP-4 inhibition + metformin (2008), Vasc. Health Risk Manag., 4, 383-394.
[Pentzien 2008] Pentzien, A.K.; Meisel, H. Transepithelial transport and stability in blood serum of angiotensin-I-converting enzyme inhibitory dipeptides (2008), Z. Naturforsch. C, 63, 451-459.
[Nordhoff 2009b] Nordhoff, S.; Lopez-Canet, M.; Hoffmann-Enger, B.; Bulat, S.; Cerezo-Galvez, S.; Hill, O.; Rosenbaum, C.; Rummey, C.; Thiemann, M.; Matassa, V.G.; Edwards, P.J.; Feurer, A. From lead to preclinical candidate: optimization of beta-homophenylalanine based inhibitors of dipeptidyl peptidase IV (2009), Bioorg. Med. Chem. Lett., 19, 4818-4823.
[Vanderheyden 2009] Vanderheyden, M.; Bartunek, J.; Goethals, M.; Verstreken, S.; Lambeir, A.M.; De Meester, I.; Scharpe, S. Dipeptidyl-peptidase IV and B-type natriuretic peptide. From bench to bedside (2009), Clin. Chem. Lab. Med., 47, 248-252.
[Kuepeli 2009] Kuepeli, E.; Karnak, D.; Elguen, S.; Argueder, E.; Kayacan, O. Concurrent measurement of adenosine deaminase and dipeptidyl peptidase IV activity in the diagnosis of tuberculous pleural effusion (2009), Diagn. Microbiol. Infect. Dis., 65, 365-371.
[Yu 2010] Yu, D.M.; Yao, T.W.; Chowdhury, S.; Nadvi, N.A.; Osborne, B.; Church, W.B.; McCaughan, G.W.; Gorrell, M.D. The dipeptidyl peptidase IV family in cancer and cell biology (2010), FEBS J., 277, 1126-1144.
[Al-masri 2009] Al-masri, I.M.; Mohammad, M.K.; Tahaa, M.O. Inhibition of dipeptidyl peptidase IV (DPP IV) is one of the mechanisms explaining the hypoglycemic effect of berberine (2009), J. Enzyme Inhib. Med. Chem., 24, 1061-1066.
[Xu 2010] Xu, F.; Corley, E.; Zacuto, M.; Conlon, D.A.; Pipik, B.; Humphrey, G.; Murry, J.; Tschaen, D. Asymmetric synthesis of a potent, aminopiperidine-fused imidazopyridine dipeptidyl peptidase IV inhibitor (2010), J. Org. Chem., 75, 1343-1353.
[Lawandi 2009] Lawandi, J.; Toumieux, S.; Seyer, V.; Campbell, P.; Thielges, S.; Juillerat-Jeanneret, L.; Moitessier, N. Constrained peptidomimetics reveal detailed geometric requirements of covalent prolyl oligopeptidase inhibitors (2009), J. Med. Chem., 52, 6672-6684.
[Li 2014] Li, Y.; Li, Z.; Zhang, J. Dipeptidyl peptidase IV reduces trophoblast invasion by inhibiting the activity of MMPs (2014), Int. J. Dev. Biol., 58, 349-353.